Tcf15 (MGI:MGI:104664)
Organism: Mus musculus
Type: Gene Ontology causal activity model

Annotated activities:
- Tcf15 acts causally upstream of or within respiratory system process [mutant phenotype: PMID 8955271]
- Tcf15 acts causally upstream of or within post-anal tail morphogenesis [mutant phenotype: PMID 8955271]
- Tcf15 acts causally upstream of or within regulation of extracellular matrix organization [mutant phenotype: PMID 24038871]
- Tcf15 acts causally upstream of or within skeletal system morphogenesis [mutant phenotype: PMID 8955271]
- Tcf15 acts causally upstream of or within somitogenesis [mutant phenotype: PMID 8955271]
- Tcf15 acts causally upstream of or within muscle organ development (results in development of musculature) [mutant phenotype: PMID 8955271]
- Tcf15 acts causally upstream of or within regulation of gene expression [mutant phenotype: PMID 24038871]
- Tcf15 acts causally upstream of or within mesenchymal to epithelial transition (occurs in trunk somite) [mutant phenotype: PMID 24038871]
- Tcf15 acts causally upstream of or within establishment of epithelial cell apical/basal polarity (occurs in trunk somite) [mutant phenotype: PMID 24038871]
- Tcf15 acts causally upstream of or within anterior/posterior pattern specification [mutant phenotype: PMID 8955271]
- Tcf15 acts causally upstream of or within neuromuscular process controlling posture [mutant phenotype: PMID 8955271]
- Tcf15 acts causally upstream of or within paraxial mesoderm development [mutant phenotype: PMID 8955271]
- Tcf15 acts causally upstream of or within ear development (results in development of ear) [mutant phenotype: PMID 8955271]
- Tcf15 acts causally upstream of or within muscle organ morphogenesis [mutant phenotype: PMID 8955271]